Reaction: Digalactosyldiacylglycerol (1-(9Z,12Z)-octadecadienoyl,2-(7Z,10Z,13Z)-hexadecatrienoyl, 18:2(9Z,12Z)/16:3(7Z,10Z,13Z)) + a reduced ferredoxin [iron-sulfur] cluster + 4 NADP(+) + 2 H2O = Digalactosyldiacylglycerol (1-(9Z)-octadecenoyl,2-(7Z,10Z,13Z)-hexadecatrienoyl, 18:1(9Z)/16:3(7Z,10Z,13Z)) + an oxidized ferredoxin [iron-sulfur] cluster + O2 + 4 NADPH
Not balanced or not checked.
Compounds:
- Digalactosyldiacylglycerol (1-(9Z,12Z)-octadecadienoyl,2-(7Z,10Z,13Z)-hexadecatrienoyl, 18:2(9Z,12Z)/16:3(7Z,10Z,13Z)) (MNXM146275; biggM:dgdg1829Z12Z1637Z10Z13Z)
- a reduced ferredoxin [iron-sulfur] cluster (MNXM169; metacycM:Reduced-ferredoxins), Fe2S2*8, charge 1, SMILES [*][*][Fe+2]1([*][*])[S-2][Fe+3]([*][*])([*][*])[S-2]1
- NADP(+) (MNXM5; chebi:58349), C21H25N7O17P3, charge -3, SMILES NC(=O)C1=CC=C[N+]([C@@H]2O[C@H](COP(=O)([O-])OP(=O)([O-])OC[C@H]3O[C@@H](N4C=NC5=C4N=CN=C5N)[C@H](OP(=O)([O-])[O-])[C@@H]3O)[C@@H](O)[C@H]2O)=C1
- H2O (WATER; mnx:WATER), H2O, charge 0, SMILES [H]O[H]
- Digalactosyldiacylglycerol (1-(9Z)-octadecenoyl,2-(7Z,10Z,13Z)-hexadecatrienoyl, 18:1(9Z)/16:3(7Z,10Z,13Z)) (MNXM146383; biggM:dgdg1819Z1637Z10Z13Z)
- an oxidized ferredoxin [iron-sulfur] cluster (MNXM178; metacycM:Oxidized-ferredoxins), Fe2S2*8, charge 2, SMILES [*][*][Fe+3]1([*][*])[S-2][Fe+3]([*][*])([*][*])[S-2]1
- O2 (MNXM735438; chebi:15379), O2, charge 0, SMILES O=O
- NADPH (MNXM738702; chebi:57783), C21H26N7O17P3, charge -4, SMILES NC(=O)C1=CN([C@@H]2O[C@H](COP(=O)([O-])OP(=O)([O-])OC[C@H]3O[C@@H](N4C=NC5=C4N=CN=C5N)[C@H](OP(=O)([O-])[O-])[C@@H]3O)[C@@H](O)[C@H]2O)C=CC1

The same reaction in each source database:
- BiGG: Digalactosyldiacylglycerol (1-(9Z,12Z)-octadecadienoyl,2-(7Z,10Z,13Z)-hexadecatrienoyl, 18:2(9Z,12Z)/16:3(7Z,10Z,13Z)) + Reduced ferredoxin + 2 H2O H2O + 4 Nicotinamide adenine dinucleotide phosphate = Digalactosyldiacylglycerol (1-(9Z)-octadecenoyl,2-(7Z,10Z,13Z)-hexadecatrienoyl, 18:1(9Z)/16:3(7Z,10Z,13Z)) + Oxidized ferredoxin + 4 Nicotinamide adenine dinucleotide phosphate - reduced + O2 O2
- ModelSEED: 4 NADPH + O2 + Oxidizedferredoxin + Digalactosyldiacylglycerol (1-(9Z)-octadecenoyl,2-(7Z,10Z,13Z)-hexadecatrienoyl, 18:1(9Z)/16:3(7Z,10Z,13Z)) = 2 H2O + 4 NADP + Reducedferredoxin + Digalactosyldiacylglycerol (1-(9Z,12Z)-octadecadienoyl,2-(7Z,10Z,13Z)-hexadecatrienoyl, 18:2(9Z,12Z)/16:3(7Z,10Z,13Z))

Names: Omega-6 desaturase (18:2(9Z,12Z)/16:3(7Z,10Z,13Z)) (DGDG); omega-6 desaturase (18:2(9Z,12Z)/16:3(7Z,10Z,13Z)) (DGDG); R_DGDGW6DS1829Z12Z1637Z10Z13Z

Source identifiers: BiGG DGDGW6DS1829Z12Z1637Z10Z13Z, ModelSEED rxn34931
MetaNetX MNXR97313
